A compound

Properties:
Formula: C6H5O2
Exact mass: 109.0290
Mol weight: 109.10

Pathways:
Chemical carcinogenesis - reactive oxygen species (map05208)

Networks:
CYP-mediated ROS formation (cancer) (nt06251)

This compound is p-Benzosemiquinone.
KEGG compound C02389
Also called: 4-Hydroxyphenoxy radical

Cross-references:
PubChem: 5425
ChEBI: 17977
NIKKAJI: J520.008C
